MNXR100558: Hyaluronan synthase

Reaction: 2 UDP (MNXM1102128) [side 1] + beta-D-4-deoxy-Delta(4)-GlcpA-(1->3)-beta-D-GlcpNAc (MNXM1106091) [side 2] + 2 H(+) (MNXM1) [side 1] = UDP-N-acetyl-alpha-D-glucosamine (MNXM1104529) [side 1] + UDP-alpha-D-glucuronate (MNXM1104890) [side 1]
Mass and charge balanced. Transport between compartments.
Compounds:
- UDP (MNXM1102128; chebi:58223), C9H11N2O12P2, charge -3, SMILES O=C1C=CN([C@@H]2O[C@H](COP(=O)([O-])OP(=O)([O-])[O-])[C@@H](O)[C@H]2O)C(=O)N1
- beta-D-4-deoxy-Delta(4)-GlcpA-(1->3)-beta-D-GlcpNAc (MNXM1106091; chebi:63280), C14H20NO11, charge -1, SMILES CC(=O)N[C@@H]1[C@@H](O[C@@H]2OC(C(=O)[O-])=C[C@H](O)[C@H]2O)[C@H](O)[C@@H](CO)O[C@H]1O
- H(+) (MNXM1; mnx:PROTON), H, charge 1, SMILES [H+]
- UDP-N-acetyl-alpha-D-glucosamine (MNXM1104529; chebi:57705), C17H25N3O17P2, charge -2, SMILES CC(=O)N[C@H]1[C@@H](OP(=O)([O-])OP(=O)([O-])OC[C@H]2O[C@@H](N3C=CC(=O)NC3=O)[C@H](O)[C@@H]2O)O[C@H](CO)[C@@H](O)[C@@H]1O
- UDP-alpha-D-glucuronate (MNXM1104890; chebi:58052), C15H19N2O18P2, charge -3, SMILES O=C1C=CN([C@@H]2O[C@H](COP(=O)([O-])OP(=O)([O-])O[C@H]3O[C@H](C(=O)[O-])[C@@H](O)[C@H](O)[C@H]3O)[C@@H](O)[C@H]2O)C(=O)N1

The same reaction in each source database:
- BiGG HAS1 (Hyaluronan synthase): 2 H+ [cytosol] + 2 UDP C9H11N2O12P2 [cytosol] + Hyaluronan biosynthesis, precursor 1 [extracellular] = UDP-N-acetyl-D-glucosamine [cytosol] + UDP-D-glucuronate [cytosol]
- VMH HAS1: UDP-N-acetyl-alpha-D-glucosamine(2-) [cytosol] + UDP-D-glucuronate [cytosol] => 2 h [cytosol] + 2 UDP [cytosol] + hyaluronan biosynthesis, precursor 1 [extracellular]
